PITRM1: pathway-derived functional interactions
Reactome functional interaction network. Organism: Homo sapiens.

- PITRM1 acts on [catalysis] NDUFB8, OTC.